MNXR116155: progesterone hydroxylase

Reaction: a reduced two electron carrier + progesterone + O2 = testosterone acetate + Acceptor + H2O
Not balanced or not checked.
EC numbers: 1.14.99.4 (progesterone monooxygenase)

The same reaction in each source database:
- MetaCyc PROGESTERONE-MONOOXYGENASE-RXN: progesterone + dioxygen + a reduced two electron carrier => testosterone acetate + H2O + an oxidized electron carrier
- ModelSEED rxn20615 (progesterone hydroxylase; PROGESTERONE-MONOOXYGENASE-RXN.c; progesterone monooxygenase; progesterone,hydrogen-donor:oxygen oxidoreductase (hydroxylating)): O2 + Progesterone + Donor-H2 = H2O + Testosterone acetate + Acceptor
